Reaction: N-acetyl-D-glucosamine + Heparan sulfate, degradation product 25 = Heparan sulfate, degradation product 24 + H2O
Not balanced or not checked.

The same reaction in each source database:
- BiGG: N-Acetyl-D-glucosamine + Heparan sulfate, degradation product 25 = H2O H2O + Heparan sulfate, degradation product 24

Names: Alpha-N-acetylglucosaminidase, lysosomal

Source identifiers: BiGG GLCNACASE5ly
MetaNetX MNXR100193
